Pathway figure: RAGE pathway activation and function in chronic kidney disease and COVID-19
Paper: RAGE pathway activation and function in chronic kidney disease and COVID-19. Colleen S. Curran, et al. Front Med (Lausanne). 2022;9:970423. PMC9395689, F4
Text mining of the figure suggests these Homo sapiens genes: ACE, SMAD2, SMAD3
Text mining of the figure suggests these Mus musculus genes: Ace, Smad2, Smad3

Caption: RAGE signaling in mesangial cells. Activation of RAGE in mesangial cells further increases RAGE production and induces the generation of reactive oxygen species (ROS). The downstream effects of RAGE-induced ROS may include enhanced PI3K/AKT/NF-kB cell signaling, reduced production of the antioxidant transcription factor, nuclear factor erythroid 2-related factor 2 (NRF2), and increased angiotensin-converting enzyme (ACE) activity. ACE cleaves angiotensin I (Ang I) into Ang II, which activates the Ang II type I receptor (AT1R) and induces the production of transforming growth factor (TGF)-β1. Both TGF-β1 and RAGE induce the phosphorylation of SMAD2 and SMAD3, which are involved in the production of type I collagen. AT1R blockers (e.g., candesartan) and/or RAGE inhibitors may reduce the development of sclerotic lesions and inflammation associated with glomerulosclerosis.
